A compound

Properties:
- Formula: C18H36N6O5
- Exact mass: 416.2747
- Mol weight: 416.5156

Name of this compound: Istamycin B3
KEGG compound C17993

Cross-references:
- PubChem: 96024213
- ChEBI: 81444
- NIKKAJI: J247.927C
